Dimethylallyl diphosphate biosynthesis in Azotobacter vinelandii (strain DJ / ATCC BAA-1303)

Class: Isoprenoid biosynthesis

Sub-pathway: dimethylallyl diphosphate from (2E)-4-hydroxy-3-methylbutenyl diphosphate
Step 1 of 1: 4-hydroxy-3-methylbut-2-enyl diphosphate reductase, gene ispH (Avin_11810), UniProt C1DPH8, EC 1.17.7.4
  isopentenyl diphosphate + 2 oxidized [2Fe-2S]-[ferredoxin] + H2O = (2E)-4-hydroxy-3-methylbut-2-enyl diphosphate + 2 reduced [2Fe-2S]-[ferredoxin] + 2 H(+) [RHEA:24488]
  dimethylallyl diphosphate + 2 oxidized [2Fe-2S]-[ferredoxin] + H2O = (2E)-4-hydroxy-3-methylbut-2-enyl diphosphate + 2 reduced [2Fe-2S]-[ferredoxin] + 2 H(+) [RHEA:24825]
  Cofactors: [4Fe-4S] cluster
  Function: Catalyzes the conversion of 1-hydroxy-2-methyl-2-(E)-butenyl 4-diphosphate (HMBPP) into a mixture of isopentenyl diphosphate (IPP) and dimethylallyl diphosphate (DMAPP). Acts in the terminal step of the DOXP/MEP pathway for isoprenoid precursor biosynthesis.
  Evidence for the pathway: by sequence model
